ADORA2B: pathway-derived functional interactions
Reactome functional interaction network. Organism: Homo sapiens.

- ADORA2B acts on [activation] SFTPB, SFTPC.
- ADORA2B acts on [catalysis, shared input] ADCYAP1, ADCYAP1R1, ADM, ADM2, ADORA2A, ADRB1, ADRB2, ADRB3, AVP, AVPR2, CALCA, CALCB, CALCR, CALCRL, CGA, CRH, CRHR1, CRHR2, DRD1, DRD5, FSHB, FSHR, GCG, GCGR, GHRH, GHRHR, GIP, GIPR, GLP1R, GLP2R, GPBAR1, GPHA2, GPHB5, GPR15, GPR150, GPR176, GPR20, GPR25, GPR27, GPR32, GPR39, GPR45, GPR83, GPR84, HRH2, HTR4, HTR6, HTR7, IAPP, INSL3, LHB, LHCGR, MC1R, MC2R, MC3R, MC4R, MC5R, NPS, NPSR1, P2RY11, POMC, PTGDR, PTGER2, PTGER4, PTGIR, PTH, PTH1R, PTH2, PTH2R, PTHLH, RAMP1, RAMP2, RAMP3, RLN2, RLN3, RXFP1, RXFP2, SCT, SCTR, TAAR1, TSHB, TSHR, VIP, VIPR1, VIPR2.
- ADORA2B acts on and is acted on by [catalysis, same complex, shared input] GNAS, GNB1, GNG2.
- ADORA2B acts on and is inhibited (-) by [activation, inhibition] ADGRF5.
- ADORA2B is functionally linked, without direction, to [same reaction] ADRA2A, ADRA2C, P2RY2.